C1y-C1y:O2x+*-*+S2a:C1y+C2x-C1y+C2x; O2x-O1a:C1y-*:C1y-C1y
KEGG reaction class RC01758 (atom-type changes at the reaction centre, the different atoms and the matched atoms)

Substrate-product pairs
(1R,2S)-Naphthalene 1,2-oxide / (1R)-Hydroxy-(2R)-glutathionyl-1,2-dihydronaphthalene
(1S,2R)-Naphthalene 1,2-oxide / (1S)-Hydroxy-(2S)-glutathionyl-1,2-dihydronaphthalene
1-Nitronaphthalene-5,6-oxide / 1-Nitro-5-hydroxy-6-glutathionyl-5,6-dihydronaphthalene
1-Nitronaphthalene-7,8-oxide / 1-Nitro-7-glutathionyl-8-hydroxy-7,8-dihydronaphthalene
Bromobenzene-3,4-oxide / 3,4-Dihydro-3-hydroxy-4-S-glutathionyl bromobenzene

Reactions
(1R,2S)-Naphthalene 1,2-oxide + Glutathione <=> (1R)-Hydroxy-(2R)-glutathionyl-1,2-dihydronaphthalene (R07002)
(1S,2R)-Naphthalene 1,2-oxide + Glutathione <=> (1S)-Hydroxy-(2S)-glutathionyl-1,2-dihydronaphthalene (R07004)
1-Nitronaphthalene-7,8-oxide + Glutathione <=> 1-Nitro-7-glutathionyl-8-hydroxy-7,8-dihydronaphthalene (R07024)
1-Nitronaphthalene-5,6-oxide + Glutathione <=> 1-Nitro-5-hydroxy-6-glutathionyl-5,6-dihydronaphthalene (R07025)
Bromobenzene-3,4-oxide + Glutathione <=> 3,4-Dihydro-3-hydroxy-4-S-glutathionyl bromobenzene (R07069)

Pathways
Metabolism of xenobiotics by cytochrome P450 (rn00980)

Orthologs
glutathione S-transferase [EC:2.5.1.18] (K00799)
prostaglandin-H2 D-isomerase / glutathione transferase [EC:5.3.99.2 2.5.1.18] (K04097)
glutathione S-transferase kappa 1 [EC:2.5.1.18] (K13299)
glutathione S-transferase P [EC:2.5.1.18] (K23790)
